CA13 (Homo sapiens): relations recorded in Comparative Toxicogenomics Database
Pathway Commons computed the links between genes from records about chemicals. Many just mean that two genes share a chemical or a treatment in the cited papers.

CA13 has its expression controlled by NOG [PMID 27188386].
CA13 is affected by Arsenic [PMID 25304211]; Gold [PMID 25523186]; Lactic Acid [PMID 30851411]; N(alpha)-methyl-L-tryptophan [PMID 31054353]; S-(1,2-dichlorovinyl)-L-cysteine [PMID 35811015]; acetazolamide; benzo[a]pyrene [PMID 27901495]; bisphenol A [PMID 31601247]; butanal [PMID 26079696]; cisplatin [PMID 27392435]; cyclosporin A [PMID 20106945, 21632981, 25562108, 27989131]; dorsomorphin [PMID 27188386]; doxorubicin [PMID 29803840]; entinostat [PMID 26272509, 27188386]; folic acid [PMID 21867686]; genistein [PMID 26865667]; lipopolysaccharide [PMID 35811015]; mercury dibromide [PMID 27188386]; methylmercury chloride [PMID 28001369]; nickel sulfate [PMID 22714537]; oryzalin; p-chloromercuribenzoic acid [PMID 26272509, 27188386]; panobinostat [PMID 27188386]; pentanal [PMID 26079696]; phenylmercury acetate [PMID 26272509, 27188386].
CA13 is affected by silicon dioxide [PMID 25895662]; trichostatin A [PMID 24935251]; valproic acid [PMID 23179753, 23527032, 24383497, 24935251, 25192806, 26272509 and 2 more].